EC 3.4.21.21: coagulation factor VIIa (BRENDA) (part 1 of 5)
Reaction: Selective cleavage of Arg-/-Ile bond in factor X to form factor Xa
Class: Hydrolases > Acting on peptide bonds (peptidases) > Serine endopeptidases
Synonyms: More, blood-coagulation factor VIIa, activated blood coagulation factor VII, blood-coagulation factor VII, activated, Eptacog alfa, Serum prothrombin conversion accelerator, FVIIa, procoagulant protein factor VII, FVII, factor VIIa/tissue factor complex, fVIIa/TF, tissue factor/factor VIIa, TF/VIIa, soluble tissue factor/factor VIIa complex, sTF/VIIa, serine protease factor VIIa, TF-FVIIa, factor VIIa-TF, factor VIIa-sTF, FVIIa-sTF, human factor VIIa + TF, tissue factor/factor VIIa complex, coagulation factor VII(a), free factor VIIa, factor VIIa, activated factor VII, FIIa, coagulation factor VII, vitamin K dependent clotting factor, coagulation FVII, Factor VII, recombinant factor VIIa, rFVIIa, rFVII, NovoSeven, FVIIc, recombinant factor-activated VII, activated coagulation factor VII, blood coagulation factor VIIa

Zur, M.; Nemersom, Y. The esterase activity of coagulation factor VII. Evidence for intrinsic activity of the zymogen (1978), J. Biol. Chem., 253, 2203-2209.
Organisms: Bos taurus
Substrates and products: benzyloxycarbonyl-Arg-p-nitrobenzyl ester + H2O -> benzyloxycarbonyl-Arg + 4-nitrophenyl
Inhibitors (-): benzamidine HCl; diisopropylfluorophosphate
KM: 0.19 mM for benzyloxycarbonyl-Arg-p-nitrobenzyl ester
kcat: 1.8 s-1 for benzyloxycarbonyl-Arg-p-nitrobenzyl ester
Post-translational modification: proteolytic modification (the activated two-chain enzyme factor VIIa is formed from the single chain zymogen factor VII)

Broze, G.J.; Majerus, P.W. Purification and properties of human coagulation factor VII (1990), J. Biol. Chem., 255, 1242-1247.
Organisms: Homo sapiens
Inhibitors (-): antithrombin III; diisopropylfluorophosphate (15 mM, 60 min, 50% inactivation)
Source tissue: plasma
Post-translational modification: proteolytic modification (the zymogen, factor VII, is composed of a single polypeptide chain polypeptide of 48000 Da, with the NH2-terminal sequence Ala-Asn-Ala-Phe-Leu-(gamma-carboxyglutamic acid)-(gamma-carboxyglutamic acid)-Leu-Arg-Pro. It is converted to a two-chain form, factor VIIa, connected by disulfide bonds by the action of factor Xa, in the presence of phospholipids and calcium and by factor XIIa, without additional cofactors)
Molecular weight: the zymogen, factor VII, is composed of a single polypeptide chain polypeptide of 48000 Da, with the NH2-terminal sequence Ala-Asn-Ala-Phe-Leu-(gamma-carboxyglutamic acid)-(gamma-carboxyglutamic acid)-Leu-Arg-Pro. It is converted to a two-chain form, factor VIIa, connected by disulfide bonds by the action of factor Xa, in the presence of phospholipids and calcium and by factor XIIa, without additional cofactors
Purification: factor VII

Radcliffe, R.; Nemerson, Y. Activation and control of factor VII by activated factor X and thrombin. Isolation and characterization of a single chain form of factor VII (1975), J. Biol. Chem., 250, 388-395.
Organisms: Bos taurus
Inhibitors (-): diisopropylfluorophosphate
Source tissue: plasma
Post-translational modification: proteolytic modification (the single chain zymogen, factor VII, is hydrolyzed by factor Xa in the presence of calcium ions and phospholipids, and by thrombin, to the two-chain form factor VIIa)
Purification: factor VII

Kisiel, W.; Davie, E.W. Isolation and characterization of bovine factor VII (1975), Biochemistry, 14, 4928-4934.
Organisms: Bos taurus
Source tissue: plasma
Post-translational modification: proteolytic modification (the zymogen, factor VII, is composed of a single polypeptide chain possessing an amino-terminal sequence of Ala-Asn-Gly-Phe-Leu-, the zymogen contains 13% carbohydrate)
Purification: factor VII

Kemball-Cook, G.; Johnson, D.J.D.; Tuddenham, E.G.D.; Harlos, K. Crystal structure of active site-directed human coagulation factor VIIa (des-Gla) (1999), J. Struct. Biol., 127, 213-223.
Organisms: Homo sapiens
Crystal structure: crystal structure of factor FVIIa is inhibited at the active site with 1,5-dansyl-Glu-Gly-Arg-chloromethyl ketone and lacking the Gla domain

Thiruvikraman, S.V.; Roboz, J.; Wang, T.; Ma, L.; Seaman, G.; Guha, A. Characterization of digoxigenin derivatives of human coagulation factors VIIa and X by electrospray mass spectrometry (1996), Rapid Commun. Mass Spectrom., 10, 1367-1370.
Organisms: Homo sapiens
Application: medicine (digoxigenin ester derivatives of factor VIIa facilitate staining studies to localize tissue factor activity in human atherosclerotic plaques. The product of factor VIIa obtained at 50fold digoxigenin excess is the best choice for pathologic staining because it retains full enzyme activity together with a large number of incorporated digoxigenin units)

Petersen, L.C.; Persson, E.; Fresgard, P.O. Thermal effects on an enzymatically latent conformation of coagulation factor VIIa (1999), Eur. J. Biochem., 261, 124-129.
Organisms: Homo sapiens
Substrates and products: Ile-Pro-Arg-p-nitroanilide + H2O -> ?
Activators (+): tissue factor (increases cleavage of Ile-Pro-Arg-p-nitroanilide)
Temperature optimum: 15 °C (cleavage of Ile-Pro-Arg-p-nitroanilide); 30 °C (cleavage of Ile-Pro-Arg-p-nitroanilide, in presence of tissue factor)
Temperature range: 5-40 °C (5°C: about 90% of maximal activity, 40°C: about 50% of maximal activity, cleavage of Ile-Pro-Arg-p-nitroanilide)
Thermal stability: 58 °C (heat inactivation is fully reversible up to 15 min)

Banner, D.W.; D'Arcy, A.; Chene, C.; Winkler, F.K.; Guha, A.; Konigsberg, W.H.; Nemerson, Y.; Kirchhofer, D. The crystal structure of the complex of blood coagulation factor VIIa with soluble tissue factor (1996), Nature, 380, 41-46.
Organisms: Homo sapiens
Natural substrates and products: blood coagulation is initiated when tissue factor binds to coagulation factor VII to give an enzymatically active complex which then activates factors IX and X, leading to thrombin generation and clot formation
Crystal structure: crystal structure at 2.0 A resolution of active-site-inhibited factor VIIa complexed with the cleaved extracellular domain of tissue factor

Shobe, J.; Dickinson, C.D.; Ruf, W. Regulation of the catalytic function of coagulation factor VIIa by a conformational linkage of surface residue Glu 154 to the active site (1999), Biochemistry, 38, 2745-2751.
Organisms: Homo sapiens
Natural substrates and products: factor VIIa initiates the coagulation pathway upon complex formation with its cellular receptor and cofactor tissue factor
Substrates and products: factor X + H2O -> ?; spectrozyme Fxa + H2O -> ? (chromogenic substrate)
Activators (+): tissue factor (required for hydrolysis of factor X)
KM: 0.000043 mM for Factor X (mutant enzyme L144A, tissue factor/phosphatidylcholine-phosphatidylserine vesicles); 0.000051 mM for Factor X (mutant enzyme L192A, tissue factor/phosphatidylcholine-phosphatidylserine vesicles); 0.000059 mM for Factor X (mutant enzyme E154A, tissue factor/phosphatidylcholine-phosphatidylserine vesicles); 0.000069 mM for Factor X (wild-type enzyme VIIa, tissue factor/phosphatidylcholine-phosphatidylserine vesicles); 0.0124 mM for Factor X (wild-type enzyme VIIa, tissue factor/phosphatidylcholine vesicles); 0.0153 mM for Factor X (mutant enzyme K192A, tissue factor/phosphatidylcholine vesicles); 0.0207 mM for Factor X (mutant enzyme L144A, tissue factor/phosphatidylcholine vesicles)
kcat: 0.05 s-1 for Factor X (mutant enzyme L144A, tissue factor/phosphatidylcholine vesicles); 0.15 s-1 for Factor X (mutant enzyme L192A or E154A, tissue factor/phosphatidylcholine vesicles); 0.15 s-1 for Factor X (mutant enzyme L144A, tissue factor/phosphatidylcholine-phosphatidylserine vesicles); 0.8 s-1 for Factor X (mutant enzyme K192A, tissue factor/phosphatidylcholine-phosphatidylserine vesicles); 1.25 s-1 for Factor X (mutant enzyme E154A, tissue factor/phosphatidylcholine-phosphatidylserine vesicles); 1.55 s-1 for Factor X (wild-type enzyme VIIa, tissue factor/phosphatidylcholine vesicles); 7.4 s-1 for Factor X (wild-type enzyme VIIa, tissue factor/phosphatidylcholine-phosphatidylserine vesicles)
Variants: E154A (slightly increased Km-value and decreased turnover number compared to the wild-type enzyme); L144A (slightly increased Km-value and decreased turnover number compared to the wild-type enzyme)
Cloning: recombinant wild-type and mutant factor VII is expressed in Chinese hamster ovary cells

Pike, A.C.W.; Brzozowski, A.M.; Roberts, S.M.; Olsen, O.H.; Persson, E. Structure of human factor VIIa and its implications for the triggering of blood coagulation (1999), Proc. Natl. Acad. Sci. USA, 96, 8925-8930.
Organisms: Homo sapiens
Protein: F7 (P08709)
Natural substrates and products: the enzyme plays a key role in the blood coagulation cascade
Inhibitors (-): D-Phe-Phe-Arg methyl ketone
Crystal structure: structure of the gamma-carboxyglutamic acid-domainless human coagulation factor VIIa at a resolution of 2.8 A

Neuenschwander, P.F.; Morrissey, J.H. Alteration of the substrate and inhibitor specificities of blood coagulation factor VIIa: importance of amino acid residue K (1995), Biochemistry, 34, 8701-8707.
Organisms: Homo sapiens
Substrates and products: chromozym t-PA + H2O -> ?; D-cyclohexylglycyl-L-2-aminobutyryl-L-arginyl-4-nitroanilide + H2O -> D-cyclohexylglycyl-L-2-aminobutyryl-L-arginine + 4-nitroaniline
Inhibitors (-): Bovine pancreatic trypsin inhibitor (mutant enzyme K192E is poorly inhibited, mutant enzyme K192Q is inhibited more than the wild-type enzyme); tissue factor pathway inhibitor (no inhibition of the mutant enzymes K192E and K192Q)
kcat: turnover-number of wild-type and mutant enzymes
Variants: K192E (completely ineffective mutant enzyme); K192Q (mutant has 44% of the activity compared to the wild-type enzyme)

Toso, R.; Pinotti, M.; High, K.A.; Pollak, E.S.; Bernardi, F. A frequent human coagulation Factor VII mutation (A294V, c152) in loop 140s affects the interaction with activators, tissue factor and substrates (2002), Biochem. J., 363, 411-416.
Organisms: Homo sapiens
Natural substrates and products: factor X + H2O -> activated factor X + ? (the enzyme initiates blood clotting after interacting with its cofactor tissue factor. The product of the reaction, activated factor X, is also the most efficient activator of zymogen factor VII); spectrozyme fVIIa + H2O -> ?
Cofactors: vitamin K (dependent on)
Activators (+): tissue factor (the enzyme initiates blood clotting after interacting with its cofactor tissue factor. Soluble tissue factor concentrations of 5.0 nM and 22.4 nM for the activated wild-type factor VII and for the mutant form A294V of the activated wild-type factor yield an activity of 50% towards spectrozyme fVIIa)
KM: the KM-value for spectrozyme fVIIa for the mutant enzyme A294V is above 2.5 mM; 0.67 mM for spectrozyme fVIIa (wild-type enzyme)
kcat: 16 s-1 for spectrozyme fVIIa (mutant enzyme A294V); 17 s-1 for spectrozyme fVIIa (wild-type enzyme)
Source tissue: blood plasma
Post-translational modification: proteolytic modification (the product of the reaction with factor X, the activated factor X is also the most efficient activator of zymogen factor VII)
Variants: A294V (mutant enzyme shows delayed activation by activated factor X as well as reduced activity towards peptidyl and macromolecular substrates without impairing the catalytic efficiency of the triad)
Names used: FVIIa

Toso, R.; Bernardi, F.; Tidd, T.; Pinotti, M.; Camire, R.M.; Marchetti, G.; High, K.A.; Pollak, E.S. Factor VII mutant V154G models a zymogen-like form of factor VIIa (2003), Biochem. J., 369, 563-571.
Organisms: Homo sapiens
Substrates and products: factor IX + H2O -> activated factor IX + ?; factor X + H2O -> activated factor X + ?; methanesulfonyl-D-cyclohexylalanyl-butyl-arginine p-nitroanilide + H2O -> methanesulfonyl-D-cyclohexylalanyl-butyl-arginine + p-nitroaniline
KM: the ratio of turnover number to KM-value for the substrate methanesulfonyl-D-cyclohexylalanyl-butyl-arginine p-nitroanilide is 25000 for wild-type enzyme, 500 for mutant enzyme V154G and 2500 for mutant enzyme V154A; 0.67 mM for methanesulfonyl-D-cyclohexylalanyl-butyl-arginine p-nitroanilide (wild-type enzyme)
kcat: the ratio of turnover number to KM-value for the substrate methanesulfonyl-D-cyclohexylalanyl-butyl-arginine p-nitroanilide is 25000 for wild-type enzyme, 500 for mutant enzyme V154G and 2500 for mutant enzyme V154A; 17 s-1 for methanesulfonyl-D-cyclohexylalanyl-butyl-arginine p-nitroanilide (wild-type enzyme)
Source tissue: blood plasma
Post-translational modification: proteolytic modification (proteolytic cleavage of the peptide bond between Arg152 and Ile153 converts the procoagulant protein factor VII to an activated two-chain form. The formation of a salt bridge between Ile153 and Asp343 drives the conversion to the active form)
Variants: D343H (mutant enzyme shows no activity with methanesulfonyl-D-cyclohexylalanyl-butyl-arginine p-nitroanilide, factor X and factor IX); R152Q (mutant enzyme shows no activity with methanesulfonyl-D-cyclohexylalanyl-butyl-arginine p-nitroanilide, factor X and factor IX); S344A (mutant enzyme shows no activity with methanesulfonyl-D-cyclohexylalanyl-butyl-arginine p-nitroanilide, factor X and factor IX); V154A (mutant enzyme shows reduced proteolytic activity towards factor X and undetectable activity towards factor IX); V154G (naturally occuring mutation, mutant enzyme with a zymogen-like form, markedly reduced activity towards peptidyl substrate and undetectable activity towards macromolecular substrates)
Names used: FVII; procoagulant protein factor VII

Jin, J.; Chang, J.; Stafford, D.W.; Straight, D.L. Residues Y179 and H101 of a hydrophobic patch of factor VII are involved in activation by factor Xa (2001), Biochemistry, 40, 11405-11410.
Organisms: Homo sapiens
Substrates and products: factor X + H2O -> activated factor X + ? (product: i.e. factor Xa)
Activators (+): factor Xa (activates)
KM: 0.13 mM for Factor X (37°C, mutant enzyme L144A); 0.15 mM for Factor X (37°C, mutant enzyme N100A); 0.17 mM for Factor X (37°C, mutant enzyme H101A); 0.18 mM for Factor X (37°C, mutant enzyme D186A); 0.18 mM for Factor X (37°C, mutant enzyme R147A); 0.21 mM for Factor X (37°C, wild-type enzyme); 0.22 mM for Factor X (37°C, mutant enzyme F256A); 0.22 mM for Factor X (37°C, mutant enzyme N100A/H101A/Y179A/F256A); 0.23 mM for Factor X (37°C, mutant enzyme Y179A); 0.25 mM for Factor X (37°C, mutant enzyme L144A/R147A/D186A)
kcat: 0.03 s-1 for Factor X (37°C, mutant enzyme L144A/R147A/D186A); 0.18 s-1 for Factor X (37°C, mutant enzyme L144A); 1.31 s-1 for Factor X (37°C, mutant enzyme D186A); 1.94 s-1 for Factor X (37°C, mutant enzyme R147A); 2.31 s-1 for Factor X (37°C, mutant enzyme N100A); 2.35 s-1 for Factor X (37°C, mutant enzyme N100A/H101A/Y179A/F256A); 6.32 s-1 for Factor X (37°C, mutant enzyme F256A); 6.36 s-1 for Factor X (37°C, mutant enzyme H101A); 6.91 s-1 for Factor X (37°C, mutant enzyme Y179A); 7.16 s-1 for Factor X (37°C, wild-type enzyme)
Variants: D102Q (inactive mutant enzyme); D186A (turnover-number for activation of factor X is 5.5fold lower than that of the wild-type factor VII, Km-value for activation of factor X is 1.2fold lower than that of the wild-type factor VII); F256A (turnover-number and Km-value for activation of factor X are nearly identical to that of the wild-type factor VII); H101A (turnover-number for activation of factor X is 1.12fold lower than that of the wild-type factor VII, Km-value for activation of factor X is 1.23fold lower than that of the wild-type factor VII. Activation by factor Xa is significantly more slowly than that of wild-type enzyme. Tissue factor affinity and small substrate activity is similar to wild-type enzyme); L144A (turnover-number for activation of factor X is 40fold lower than that of the wild-type factor VII, Km-value for activation of factor X is 1.6fold lower than that of the wild-type factor VII); L144A/R147A/D186A (turnover-number for activation of factor X is 239fold lower than that of the wild-type factor VII, Km-value for activation of factor X is 1.2fold higher than that of the wild-type factor VII); N100A (turnover-number for activation of factor X is 3fold lower than that of the wild-type factor VII, Km-value for activation of factor X is 1.4fold lower than that of the wild-type factor VII); N100A/H101A/Y179A/F256A (turnover-number for activation of factor X is 3fold lower than that of the wild-type factor VII, Km-value for activation of factor X is nearly identical to that of the wild-type factor VII. Activation by factor Xa is significantly more slowly than that of wild-type enzyme); R147A (turnover-number for activation of factor X is 3.7fold lower than that of the wild-type factor VII, Km-value for activation of factor X is 1.2fold lower than that of the wild-type factor VII); Y179A (turnover-number for activation of factor X is nearly identical to that of the wild-type factor VII, Km-value for activation of factor X is 1.6fold lower than that of the wild-type factor VII. Activation by factor Xa is significantly more slowly than that of wild-type enzyme. Tissue factor affinity and small substrate activity is similar to wild-type enzyme)

Persson, E.; Nielsen, L.S.; Olsen, O.H. Substitution of aspartic acid for methionine-306 in factor VIIa abolishes the allosteric linkage between the active site and the binding interface with tissue factor (2001), Biochemistry, 40, 3251-3256.
Organisms: Homo sapiens
Substrates and products: factor X + H2O -> activated factor X + ?
KM: 0.00071 mM for Factor X (mutant enzyme M306D); 0.00105 mM for Factor X (wild-type enzyme)
Variants: M306D (mutation abolishes the allosteric linkage between the active site and the binding interface with tissue factor. 2fold increase in amidolytic activity. In sharp contrast to the wild-type enzyme its binding kinetic to soluble tissue factor are unaltered after inactivation with D-Phe-Phe-Arg chloromethyl ketone); M306N (amidolytic activity of the mutant enzyme is stimulated 7fold); M306N/N309S (amidolytic activity of the mutant enzyme is stimulated 1.5fold); M306S (amidolytic activity of the mutant enzyme is stimulated 9fold); M306T (amidolytic activity of the mutant enzyme is stimulated 12fold)
Cloning: expression of wild-type and mutant enzymes in BHK cells

Dennis, M.S.; Roberge, M.; Quan, C.; Lazarus, R.A. Selection and characterization of a new class of peptide exosite inhibitors of coagulation factor VIIa (2001), Biochemistry, 40, 9513-9521.
Organisms: Homo sapiens
Substrates and products: chromozym t-PA + H2O -> ?; factor IX + H2O -> activated factor IX + ?; factor X + H2O -> activated factor X
Inhibitors (-): EEWEVLCWTWETCER (IC50: 1.6 nM, partial hyperbolic mixed-type inhibitor of factor X activation, partial competitive inhibitor of amidolytic activity. Inhibits activation of factor X and factor IX and amidolytic activity of Chromozym t-PA with IC50 values of 1.6 nM, 3.5 nM and 8.5 nM); EEWEVLCWTWETCERGEG-(Z-domain of protein A) (IC50: 3.8 nM); EEWEVLCWTWETCERGEG-NH2 (IC50: 1.5 nM); EVLCWTWETCER-NH2 (IC50: 470 nM); EWEVLCWTWETCERGE-(Z-domain of protein A) (IC50: 4.8 nM); MEEWEVLCWTWETCERGEGQ-(Z-domain of protein A) (IC50: 5.9 nM); SAEWEVLCWTWEGCGSVGL-(Z-domain of protein A) (IC50: 4400 nM); SEEWEVLCWTWEDCRLEGLE-(Z-domain of protein A) (IC50: 93 nM); VLCWTWETCER-NH2 (IC50: 0.022 nM); WEVLCWTWETC-NH2 (IC50: 0.013 mM); WEVLCWTWETCE-NH2 (IC50: 0.007 mM); WEVLCWTWETCER-NH2 (IC50: 2.5 nM)
Ki: 0.0000002 mM for EEWEVLCWTWETCER (inhibition of amidolytic activity)
IC50: 0.000000022 mM for VLCWTWETCER-NH2 (IC50: 0.022 nM); 0.0000015 mM for EEWEVLCWTWETCERGEG-NH2 (IC50: 1.5 nM); 0.0000016 mM for EEWEVLCWTWETCER (IC50: 1.6 nM, partial hyperbolic mixed-type inhibitor of factor X activation, partial competitive inhibitor of amidolytic activity. Inhibits activation of factor X and factor IX and amidolytic activity of Chromozym t-PA with IC50 values of 1.6 nM, 3.5 nM); 0.0000025 mM for WEVLCWTWETCER-NH2 (IC50: 2.5 nM); 0.0000038 mM for EEWEVLCWTWETCERGEG-(Z-domain of protein A) (IC50: 3.8 nM); 0.0000048 mM for EWEVLCWTWETCERGE-(Z-domain of protein A) (IC50: 4.8 nM); 0.0000059 mM for MEEWEVLCWTWETCERGEGQ-(Z-domain of protein A) (IC50: 5.9 nM); 0.000093 mM for SEEWEVLCWTWEDCRLEGLE-(Z-domain of protein A) (IC50: 93 nM); 0.00047 mM for EVLCWTWETCER-NH2 (IC50: 470 nM); 0.0044 mM for SAEWEVLCWTWEGCGSVGL-(Z-domain of protein A) (IC50: 4400 nM); 0.007 mM for WEVLCWTWETCE-NH2 (IC50: 0.007 mM); 0.013 mM for WEVLCWTWETC-NH2 (IC50: 0.013 mM)
KM: 0.0000184 mM for Factor X (pH 7.8)
kcat: 9.2 s-1 for Factor X (pH 7.8)
Source tissue: blood plasma

Neuenschwander, P.F.; Vernon, J.T.; Morrissey, J.H. Tissue factor alters the pKa values of catalytically important factor VIIa residues (2002), Biochemistry, 41, 3364-3371.
Organisms: Homo sapiens
Substrates and products: N-methylsulfonyl-D-Phe-Gly-Arg-p-nitroanilide + H2O -> N-methylsulfonyl-D-Phe-Gly-Arg + p-nitroaniline (i.e. chromozym t-PA)
Activators (+): tissue factor (tissue factor binding to factor VIIa allosterically augments the enzymatic activity of factor VIIa towards macromolecular substrates and small peptidyl substrates. Tissue factor binding to factor VIIa alters the chemical environment of the active site of factor VIIa by protecting Ile153 from deprotonation in the free enzyme while deprotecting the catalytic triad as a whole when in the Michaelis complex)
KM: 2.2 mM for N-methylsulfonyl-D-Phe-Gly-Arg-p-nitroanilide (pH 6.5, MTE buffer, without tissue factor); 2.3 mM for N-methylsulfonyl-D-Phe-Gly-Arg-p-nitroanilide (pH 6.5, MES buffer, without tissue factor); 6.3 mM for N-methylsulfonyl-D-Phe-Gly-Arg-p-nitroanilide (pH 7.5, Tris buffer, without tissue factor); 6.4 mM for N-methylsulfonyl-D-Phe-Gly-Arg-p-nitroanilide (pH 9.5, BTP buffer, without tissue factor); 6.8 mM for N-methylsulfonyl-D-Phe-Gly-Arg-p-nitroanilide (pH 9.5, ethanolamine buffer, without tissue factor); 8 mM for N-methylsulfonyl-D-Phe-Gly-Arg-p-nitroanilide (pH 7.5, HEPES buffer, without tissue factor); 10 mM for N-methylsulfonyl-D-Phe-Gly-Arg-p-nitroanilide (pH 7.5, MTE buffer, without tissue factor); 13 mM for N-methylsulfonyl-D-Phe-Gly-Arg-p-nitroanilide (pH 9.5, MTE buffer, without tissue factor); 50 mM for N-methylsulfonyl-D-Phe-Gly-Arg-p-nitroanilide (pH 9.5, veronal buffer, without tissue factor)
kcat: 1500 s-1 for N-methylsulfonyl-D-Phe-Gly-Arg-p-nitroanilide (pH 6.5, MTE buffer, without tissue factor); 1560 s-1 for N-methylsulfonyl-D-Phe-Gly-Arg-p-nitroanilide (pH 6.5, MES buffer, without tissue factor); 5940 s-1 for N-methylsulfonyl-D-Phe-Gly-Arg-p-nitroanilide (pH 9.5, BTP buffer, without tissue factor); 7200 s-1 for N-methylsulfonyl-D-Phe-Gly-Arg-p-nitroanilide (pH 9.5, ethanolamine buffer, without tissue factor); 9600 s-1 for N-methylsulfonyl-D-Phe-Gly-Arg-p-nitroanilide (pH 9.5, MTE buffer, without tissue factor); 31800 s-1 for N-methylsulfonyl-D-Phe-Gly-Arg-p-nitroanilide (pH 7.5, Tris buffer, without tissue factor); 33600 s-1 for N-methylsulfonyl-D-Phe-Gly-Arg-p-nitroanilide (pH 7.5, HEPES buffer, without tissue factor); 38400 s-1 for N-methylsulfonyl-D-Phe-Gly-Arg-p-nitroanilide (pH 7.5, MTE buffer, without tissue factor); 84000 s-1 for N-methylsulfonyl-D-Phe-Gly-Arg-p-nitroanilide (pH 9.5, veronal buffer, without tissue factor); 96000 s-1 for N-methylsulfonyl-D-Phe-Gly-Arg-p-nitroanilide (pH 6.5, MES buffer, in presence of tissue factor); 96000 s-1 for N-methylsulfonyl-D-Phe-Gly-Arg-p-nitroanilide (pH 6.5, MTE buffer, in presence of tissue factor); 198000 s-1 for N-methylsulfonyl-D-Phe-Gly-Arg-p-nitroanilide (pH 7.5, HEPES buffer, in presence of tissue factor); 216000 s-1 for N-methylsulfonyl-D-Phe-Gly-Arg-p-nitroanilide (pH 7.5, MTE buffer, in presence of tissue factor); 246000 s-1 for N-methylsulfonyl-D-Phe-Gly-Arg-p-nitroanilide (pH 7.5, Tris buffer, in presence of tissue factor); 324000 s-1 for N-methylsulfonyl-D-Phe-Gly-Arg-p-nitroanilide (pH 9.5, veronal buffer, in presence of tissue factor); 360000 s-1 for N-methylsulfonyl-D-Phe-Gly-Arg-p-nitroanilide (pH 9.5, MTE buffer, in presence of tissue factor); 366000 s-1 for N-methylsulfonyl-D-Phe-Gly-Arg-p-nitroanilide (pH 9.5, BTP buffer, in presence of tissue factor); 396000 s-1 for N-methylsulfonyl-D-Phe-Gly-Arg-p-nitroanilide (pH 9.5, ethanolamine buffer, in presence of tissue factor)

Petrovan, R.J.; Ruf, W. Role of zymogenicity-determining residues of coagulation factor VII/VIIa in cofactor interaction and macromolecular substrate recognition (2002), Biochemistry, 41, 9302-9309.
Organisms: Homo sapiens
Substrates and products: factor X + H2O -> ?; N-methylsulfonyl-D-Phe-Gly-Arg-p-nitroanilide + H2O -> N-methylsulfonyl-D-Phe-Gly-Arg + p-nitroaniline (i.e. chromozym t-PA)
Activators (+): tissue factor (factor VIIa remains in a zymogen-like state following proteolytic activation and depends on interactions with the cofactor tissue factor for function. Val21, Glu154 and Met156 cooperate to stabilize the conformation of the enzyme and to enhance the affinity for tissue factor)
Inhibitors (-): p-aminobenzamidine
Ki: 0.116 mM for p-aminobenzamidine (pH 8.0, wild-type enzyme, chromozym tPA as substrate with addition of tissue factor); 0.124 mM for p-aminobenzamidine (pH 8.0, mutant enzyme V21N/E154I/M156Q, chromozym tPA as substrate with addition of tissue factor); 0.317 mM for p-aminobenzamidine (pH 8.0, mutant enzyme V21N/E154I/M156Q, chromozym tPA as substrate without addition of tissue factor)
KM: 0.8 mM for N-methylsulfonyl-D-Phe-Gly-Arg-p-nitroanilide (pH 8.0, wild-type enzyme, with addition of tissue factor); 0.9 mM for N-methylsulfonyl-D-Phe-Gly-Arg-p-nitroanilide (pH 8.0, mutant enzyme V21N/E154I/M156Q, with addition of tissue factor); 3.1 mM for N-methylsulfonyl-D-Phe-Gly-Arg-p-nitroanilide (pH 8.0, mutant enzyme V21N/E154I/M156Q, without tissue factor); 5.5 mM for N-methylsulfonyl-D-Phe-Gly-Arg-p-nitroanilide (pH 8.0, wild-type enzyme, without tissue factor)
kcat: 8.4 s-1 for N-methylsulfonyl-D-Phe-Gly-Arg-p-nitroanilide (pH 8.0, wild-type enzyme, without tissue factor); 32.2 s-1 for N-methylsulfonyl-D-Phe-Gly-Arg-p-nitroanilide (pH 8.0, mutant enzyme V21N/E154I/M156Q, without tissue factor); 37.2 s-1 for N-methylsulfonyl-D-Phe-Gly-Arg-p-nitroanilide (pH 8.0, wild-type enzyme, with addition of tissue factor); 47 s-1 for N-methylsulfonyl-D-Phe-Gly-Arg-p-nitroanilide (pH 8.0, mutant enzyme V21N/E154I/M156Q, with addition of tissue factor)
Variants: V21N/E154I/M156Q (mutant enzyme with stabilized amino-terminal Ile16-Asp194 salt bridge and enhanced catalytic function)

Soejima, K.; Mizuguchi, J.; Yuguchi, M.; Nakagaki, T.; Higashi, S.; Iwanaga, S. Factor VIIa modified in the 170 loop shows enhanced catalytic activity but does not change the zymogen-like property (2001), J. Biol. Chem., 276, 17229-17235.
Organisms: Homo sapiens
Substrates and products: benzoyl-Ile-Glu-gamma-methoxyglutamyl-Gly-Arg-p-nitroanilide + H2O -> benzoyl-Ile-Glu-gamma-methoxyglutamyl-Gly-Arg + p-nitroaniline (i.e. S2222, 2% of the activity with N-methylsulfonyl-D-Phe-Gly-Arg-p-nitroanilide, plasma-derived wild-type enzyme); benzyloxycarbonyl-D-Arg-Gly-Arg + H2O -> ? (i.e. S2765, 6% of the activity with N-methylsulfonyl-D-Phe-Gly-Arg-p-nitroanilide, plasma-derived wild-type enzyme); D-Ile-Pro-Arg-p-nitroanilide + H2O -> D-Ile-Pro-Arg + p-nitroaniline (i.e. S2288, 68% of the activity with N-methylsulfonyl-D-Phe-Gly-Arg-p-nitroanilide, plasma-derived wild-type enzyme); D-Phe-pipecolyl-Arg-p-nitroanilide + H2O -> D-Phe-pipecolyl-Arg + p-nitroaniline (i.e. S2238, 34% of the activity with N-methylsulfonyl-D-Phe-Gly-Arg-p-nitroanilide, plasma-derived wild-type enzyme); D-Pro-Phe-Arg-p-nitroanilide + H2O -> D-Pro-Phe-Arg + p-nitroaniline (i.e. S2302, 12% of the activity with N-methylsulfonyl-D-Phe-Gly-Arg-p-nitroanilide, plasma-derived wild-type enzyme); N-methoxycarbonyl-D-Nle-Gly-Arg-p-nitroanilide + H2O -> N-methoxycarbonyl-D-Nle-Gly-Arg + p-nitroaniline (i.e. chromozym X, 11% of the activity with N-methylsulfonyl-D-Phe-Gly-Arg-p-nitroanilide, plasma-derived wild-type enzyme); N-methylsulfonyl-D-Phe-Gly-Arg-p-nitroanilide + H2O -> N-methylsulfonyl-D-Phe-Gly-Arg + p-nitroaniline (i.e. chromozym t-PA); pyroglutamyl-Gly-Arg-p-nitroanilide + H2O -> pyroglutamyl-Gly-Arg + p-nitroaniline (i.e. S2444, 2% of the activity with N-methylsulfonyl-D-Phe-Gly-Arg-p-nitroanilide, plasma-derived wild-type enzyme); pyroglutamyl-Phe-Lys-p-nitroanilide + H2O -> pyroglutamyl-D-Phe-Gly-Arg + p-nitroaniline (i.e. S2403, 1.4% of the activity with N-methylsulfonyl-D-Phe-Gly-Arg-p-nitroanilide, plasma-derived wild-type enzyme); pyroglutamyl-Pro-Arg-p-nitroanilide + H2O -> pyroglutamyl-Pro-Arg + p-nitroaniline (i.e. S2366, 38% of the activity with N-methylsulfonyl-D-Phe-Gly-Arg-p-nitroanilide, plasma-derived wild-type enzyme)
Activators (+): tissue factor (activates)
KM: 1.25 mM for D-Ile-Pro-Arg-p-nitroanilide (pH 8.0, 30°C, plasma derived wild-type enzyme, activated by tissue factor); 1.43 mM for D-Ile-Pro-Arg-p-nitroanilide (pH 8.0, 30°C, activated wild-type enzyme, activated by tissue factor); 1.53 mM for D-Ile-Pro-Arg-p-nitroanilide (pH 8.0, 30°C, mutant enzyme DELTA360-329, without tissue factor); 1.73 mM for D-Ile-Pro-Arg-p-nitroanilide (pH 8.0, 30°C, mutant enzyme which has all of the residues of the loop formed by a disulfide bond between Cys310 and Cys329 replaced with those of trypsin, activated by tissue factor); 2.22 mM for D-Ile-Pro-Arg-p-nitroanilide (pH 8.0, 30°C, activated wild-type enzyme, without tissue factor); 2.82 mM for D-Ile-Pro-Arg-p-nitroanilide (pH 8.0, 30°C, plasma derived wild-type enzyme, without tissue factor); 2.98 mM for D-Ile-Pro-Arg-p-nitroanilide (pH 8.0, 30°C, mutant enzyme DELTA360-329, activated by tissue factor); 3.06 mM for D-Ile-Pro-Arg-p-nitroanilide (pH 8.0, 30°C, mutant enzyme which has all of the residues of the loop formed by a disulfide bond between Cys310 and Cys329 replaced with those of trypsin, without tissue factor)
kcat: 0.59 s-1 for D-Ile-Pro-Arg-p-nitroanilide (pH 8.0, 30°C, mutant enzyme DELTA360-329, without tissue factor); 1.95 s-1 for D-Ile-Pro-Arg-p-nitroanilide (pH 8.0, 30°C, activated wild-type enzyme, without tissue factor); 3.29 s-1 for D-Ile-Pro-Arg-p-nitroanilide (pH 8.0, 30°C, plasma derived wild-type enzyme, without tissue factor); 7.81 s-1 for D-Ile-Pro-Arg-p-nitroanilide (pH 8.0, 30°C, mutant enzyme DELTA360-329, activated by tissue factor); 18.53 s-1 for D-Ile-Pro-Arg-p-nitroanilide (pH 8.0, 30°C, mutant enzyme which has all of the residues of the loop formed by a disulfide bond between Cys310 and Cys329 replaced with those of trypsin, without tissue factor); 20.98 s-1 for D-Ile-Pro-Arg-p-nitroanilide (pH 8.0, 30°C, mutant enzyme which has all of the residues of the loop formed by a disulfide bond between Cys310 and Cys329 replaced with those of trypsin, activated by tissue factor); 37.08 s-1 for D-Ile-Pro-Arg-p-nitroanilide (pH 8.0, 30°C, activated wild-type enzyme, activated by tissue factor); 44.2 s-1 for D-Ile-Pro-Arg-p-nitroanilide (pH 8.0, 30°C, plasma derived wild-type enzyme, activated by tissue factor)
Source tissue: blood plasma
Variants: DELTA360-329 (lower affinity for soluble tissue factor as compared to wild-type factor VIIa, 7fold smaller tissue factor-mediated acceleration of amidolytic activity compared to wild type factor VIIa); mutant enzyme which has all of the residues of the loop formed by a disulfide bond between Cys310 and Cys329 replaced with those of trypsin has lower affinity for soluble tissue factor as compared to wild-type enzyme, 2fold smaller tissue factor-mediated acceleration of amidolytic activity compared to wild type enzyme, the catalytic efficiencies of the mutant towards various chromogenic substrates are 2-18fold greater than those of the wild-type factor VIIa. As well as the wild-type enzyme the mutant exists predominantly in the zymogen-like state
Cloning: expression of wild-type and mutant enzymes in CHO-K1 cells
Purification: wild-type and mutant enzymes expressed in CHO-K1 cells